2-amino-5-chloromuconate semialdehyde (cpd25589) in ModelSEED biochemistry

formula C6H6ClNO3, charge 0, mass 175.0; SMILES [NH3+]/C(=C/C=C(/Cl)C=O)C(=O)[O-]; InChIKey YEIFVAPTZWXPNE-GRSRPBPQSA-N

Synonyms: (2E,4E)-2-amino-5-chloro-6-oxohexa-2,4-dienoate; (2E,4E)-2-azaniumyl-5-chloro-6-oxohexa-2,4-dienoate; 2-Amino-5-chloromuconate 6-semialdehyde; 2-amino-5-chloromuconate 6-semialdehyde; 2-amino-5-chloromuconic semialdehyde

KEGG C20670; MetaCyc CPD-9161; ChEBI 75057

Formed in:
- O2 + 2-amino-5-chlorophenol => 2-amino-5-chloromuconate semialdehyde (rxn25183, EC 1.13.11.76)
Consumed in:
- H2O + NAD + 2-amino-5-chloromuconate semialdehyde => NADH + 2 H+ + 2-amino-5-chloromuconate (rxn25184)